MNXR191923: nitric oxide reductase (menaquinol)

Reaction: 2 nitric oxide + a menaquinol = a menaquinone + nitrous oxide + H2O
Not balanced or not checked.
Compounds:
- nitric oxide (MNXM1107902; chebi:16480), NO, charge 0, SMILES [N]=O
- a menaquinol (MNXM736185; metacycM:Menaquinols), C16H17O2*, charge 0, SMILES [*]C/C(C)=C/CC1=C(C)C(O)=C2C=CC=CC2=C1O
- a menaquinone (MNXM732747; metacycM:Menaquinones), C16H15O2*, charge 0, SMILES [*]C/C(C)=C/CC1=C(C)C(=O)C2=CC=CC=C2C1=O
- nitrous oxide (MNXM738430; chebi:17045), N2O, charge 0, SMILES N#[N+][O-]
- H2O (WATER; mnx:WATER), H2O, charge 0, SMILES [H]O[H]
EC numbers: 1.7.5.2 (nitric oxide reductase (menaquinol))

The same reaction in each source database:
- MetaCyc RXN-12129: 2 nitric oxide + a menaquinol => nitrous oxide + a menaquinone + H2O
- ModelSEED rxn22424 (nitric oxide reductase (menaquinol); RXN-12129.c): 2 NO + Menaquinols = H2O + Nitrous oxide + Menaquinones
- ModelSEED rxn22435 (nitric oxide reductase (menaquinol); RXN-12129.p): 2 NO + Menaquinols = H2O + Nitrous oxide + Menaquinones
